Relations of Homo sapiens PLCB3 in Recon X, through Pathway Commons
Pathway Commons derived these pairs by rule from the database's reactions. Any PMIDs belong to those reactions, and may not test the pair.

PLCB3 catalyses a step that follows the step catalysed by CDIPT [PMID 1644792, 2167438, 2425833, 7607669, 7612006, 7633416 and 17 more]; INPP5B [PMID 1644792, 1718960, 2167438, 7607669, 7612006, 7633416 and 21 more]; INPP5E [PMID 1644792, 2167438, 7607669, 7612006, 7633416, 7721860 and 20 more]; OCRL [PMID 1644792, 2167438, 7607669, 7612006, 7633416, 7721860 and 20 more]; PI4K2A [PMID 164238, 1644792, 2167438, 7607669, 7612006, 7633416 and 23 more]; PI4KB [PMID 164238, 1644792, 2167438, 7607669, 7612006, 7633416 and 23 more]; PIP4K2A [PMID 164238, 1333955, 1374290, 1376928, 1599430, 1644792 and 50 more]; PIP4K2B [PMID 164238, 1333955, 1374290, 1376928, 1599430, 1644792 and 49 more]; PIP4K2C [PMID 164238, 1333955, 1374290, 1376928, 1599430, 1644792 and 49 more]; PIP5K1A [PMID 164238, 1319997, 1328213, 1333955, 1374290, 1376928 and 96 more]; PIP5K1B [PMID 164238, 1328213, 1333955, 1374290, 1376928, 1599430 and 92 more]; PIP5K1C [PMID 164238, 1328213, 1333955, 1374290, 1376928, 1599430 and 92 more]; PLD2 [PMID 1644792, 2167438, 3135804, 7607669, 7612006, 7633416 and 17 more]; SYNJ1 [PMID 1644792, 2167438, 7607669, 7612006, 7633416, 7721860 and 21 more]; SYNJ2 [PMID 1644792, 2167438, 7607669, 7612006, 7633416, 7721860 and 21 more].
PLCB3 catalyses a step that precedes the step catalysed by CEPT1 [PMID 1644792, 2167438, 7607669, 7612006, 7633416, 7789993 and 17 more]; CHPT1 [PMID 1644792, 2167438, 7607669, 7612006, 7633416, 7789993 and 16 more]; DGAT1 [PMID 1644792, 2167438, 7607669, 7612006, 7633416, 7789993 and 17 more]; DGAT2 [PMID 1644792, 2167438, 7607669, 7612006, 7633416, 7789993 and 17 more]; DGKA [PMID 1333955, 1374290, 1376928, 1599430, 1644792, 1705565 and 40 more]; DGKB [PMID 1333955, 1374290, 1376928, 1599430, 1644792, 1705565 and 40 more]; DGKD [PMID 1333955, 1374290, 1376928, 1599430, 1644792, 1705565 and 40 more]; DGKG [PMID 1333955, 1374290, 1376928, 1599430, 1644792, 1705565 and 40 more]; DGKH [PMID 1333955, 1374290, 1376928, 1599430, 1644792, 1705565 and 40 more]; DGKI [PMID 1333955, 1374290, 1376928, 1599430, 1644792, 1705565 and 40 more]; DGKQ [PMID 1333955, 1374290, 1376928, 1599430, 1644792, 1705565 and 40 more]; DGKZ [PMID 1333955, 1374290, 1376928, 1599430, 1644792, 1705565 and 40 more]; IMPA1 [PMID 1377913, 1644792, 2167438, 2906139, 7607669, 7612006 and 19 more]; IMPA2 [PMID 1377913, 1644792, 2167438, 2906139, 7607669, 7612006 and 19 more]; INPP1 [PMID 1644792, 2167438, 2906139, 7607669, 7612006, 7633416 and 18 more]; INPP5A [PMID 1333955, 1374290, 1376928, 1599430, 1644792, 1705565 and 56 more]; INPP5B [PMID 1333955, 1374290, 1376928, 1599430, 1644792, 1705565 and 55 more]; INPP5D [PMID 1644792, 2167438, 2906139, 7607669, 7612006, 7633416 and 27 more]; INPP5E [PMID 1644792, 2167438, 2906139, 7607669, 7612006, 7633416 and 27 more]; INPPL1 [PMID 1644792, 2167438, 2906139, 7607669, 7612006, 7633416 and 27 more]; ITPKA [PMID 1333955, 1374290, 1376928, 1599430, 1644792, 1654894 and 45 more]; ITPKC [PMID 1333955, 1374290, 1376928, 1599430, 1644792, 1654894 and 44 more]; LPL [PMID 1644792, 1969408, 2167438, 7607669, 7612006, 7633416 and 17 more]; SELENOI [PMID 1644792, 2167438, 7607669, 7612006, 7633416, 7789993 and 17 more]; SYNJ1 [PMID 1333955, 1374290, 1376928, 1599430, 1644792, 1705565 and 56 more].
PLCB3 controls consumption of 1-phosphatidyl-1D-myo-inositol 4,5-bisphosphate [PMID 1644792, 2167438, 7607669, 7612006, 7633416, 7789993 and 21 more]; 1-phosphatidyl-1D-myo-inositol 4-phosphate(3-) [PMID 1644792, 2167438, 7607669, 7612006, 7633416, 7789993 and 16 more]; 1-phosphatidyl-1D-myo-inositol(1-) [PMID 1644792, 2167438, 7607669, 7612006, 7633416, 7789993 and 16 more].
PLCB3 controls production of 1D-myo-inositol 1,4,5-trisphosphate(6-) [PMID 1333955, 1374290, 1376928, 1599430, 1644792, 1705565 and 40 more]; 1D-myo-inositol 1,4-bisphosphate(4-) [PMID 1644792, 2167438, 7607669, 7612006, 7633416, 7789993 and 16 more]; 1D-myo-inositol 1-phosphate(2-) [PMID 1644792, 2167438, 7607669, 7612006, 7633416, 7789993 and 16 more]; diglyceride [PMID 1644792, 2167438, 7607669, 7612006, 7612269, 7633416 and 25 more].